1,4-dihydroxy-2-naphthoate biosynthesis in Staphylococcus aureus (strain N315)

Class: Quinol/quinone metabolism

Sub-pathway: 1,4-dihydroxy-2-naphthoate from chorismate
Step 2 of 7: 2-succinyl-5-enolpyruvyl-6-hydroxy-3-cyclohexene-1-carboxylate synthase, gene menD (SA0896), UniProt Q7A6B1, EC 2.2.1.9
  isochorismate + 2-oxoglutarate + H(+) = 5-enolpyruvoyl-6-hydroxy-2-succinyl-cyclohex-3-ene-1-carboxylate + CO2 [RHEA:25593]
  Cofactors: Mg(2+), Mn(2+), thiamine diphosphate
  Function: Catalyzes the thiamine diphosphate-dependent decarboxylation of 2-oxoglutarate and the subsequent addition of the resulting succinic semialdehyde-thiamine pyrophosphate anion to isochorismate to yield 2-succinyl-5-enolpyruvyl-6-hydroxy-3-cyclohexene-1-carboxylate (SEPHCHC).
  Evidence for the pathway: by sequence model
Step 5 of 7: 2-succinylbenzoate--CoA ligase, gene menE (SA1615), UniProt P63526, EC 6.2.1.26
  2-succinylbenzoate + ATP + CoA = 2-succinylbenzoyl-CoA + AMP + diphosphate [RHEA:17009]
  Function: Converts 2-succinylbenzoate (OSB) to 2-succinylbenzoyl-CoA (OSB-CoA).
  Evidence for the pathway: by sequence model
Step 6 of 7: 1,4-dihydroxy-2-naphthoyl-CoA synthase, gene menB (SA0898), UniProt Q7A6A9, EC 4.1.3.36
  2-succinylbenzoyl-CoA + H(+) = 1,4-dihydroxy-2-naphthoyl-CoA + H2O [RHEA:26562]
  Cofactors: hydrogencarbonate
  Evidence for the pathway: by sequence model
